One subsystem of iSBO_1134, a genome-scale metabolic model of Shigella boydii Sb227: 9 reactions and 10 genes.

1. Glycolaldehyde dehydrogenase, EC 1.2.1.21
   Glycolaldehyde + H2O + Nicotinamide adenine dinucleotide -> Glycolate + 2 H+ + Nicotinamide adenine dinucleotide - reduced  (cytosol)
   Genes: aldA

2. Aminomethyltransferase, EC 2.1.2.10
   5-Formyltetrahydrofolate + H+ -> H2O + 5,10-Methenyltetrahydrofolate  (cytosol)
   Genes: ygfA

3. Methenyltetrahydrofolate cyclohydrolase, EC 3.5.4.9, 1.5.1.15
   H2O + 5,10-Methenyltetrahydrofolate <-> 10-Formyltetrahydrofolate + H+  (cytosol)
   Genes: folD

4. Formyltetrahydrofolate deformylase, EC 3.5.1.10
   10-Formyltetrahydrofolate + H2O -> Formate + H+ + 5,6,7,8-Tetrahydrofolate  (cytosol)
   Genes: purU

5. Formate-tetrahydrofolate ligase, EC 6.3.4.3
   ATP + Formate + 5,6,7,8-Tetrahydrofolate -> 10-Formyltetrahydrofolate + ADP + Phosphate  (cytosol)

6. Glycine Cleavage System, EC 1.4.4.2, 1.8.1.4, 2.1.2.10
   Glycine + Nicotinamide adenine dinucleotide + 5,6,7,8-Tetrahydrofolate -> CO2 + 5,10-Methylenetetrahydrofolate + Nicotinamide adenine dinucleotide - reduced + Ammonium  (cytosol)
   Genes: gcvH and gcvP and gcvT and lpdA

7. Methylenetetrahydrofolate dehydrogenase (NADP), EC 1.5.1.5
   5,10-Methylenetetrahydrofolate + Nicotinamide adenine dinucleotide phosphate <-> 5,10-Methenyltetrahydrofolate + Nicotinamide adenine dinucleotide phosphate - reduced  (cytosol)
   Genes: folD

8. Tetrahydrofolate aminomethyltransferase, EC 2.1.2.10
   H2O + 5,10-Methenyltetrahydrofolate -> 5-Formyltetrahydrofolate + H+  (cytosol)
   Genes: glyA

9. 5,10-methylenetetrahydrofolate reductase (NADH), EC 1.5.1.20
   2 H+ + 5,10-Methylenetetrahydrofolate + Nicotinamide adenine dinucleotide - reduced -> 5-Methyltetrahydrofolate + Nicotinamide adenine dinucleotide  (cytosol)
   Genes: metF

Subsystem: Folate Metabolism